Reaction: NADH + CO2 + 2-oxosuberate = (2R,3S)-iso(homo)3citrate + NAD(+)
Mass and charge balanced.
Compounds:
- NADH (MNXM10; chebi:57945), C21H27N7O14P2, charge -2, SMILES NC(=O)C1=CN([C@@H]2O[C@H](COP(=O)([O-])OP(=O)([O-])OC[C@H]3O[C@@H](N4C=NC5=C4N=CN=C5N)[C@H](O)[C@@H]3O)[C@@H](O)[C@H]2O)C=CC1
- CO2 (MNXM13; chebi:16526), CO2, charge 0, SMILES O=C=O
- 2-oxosuberate (MNXM2930; chebi:177882), C8H10O5, charge -2, SMILES O=C([O-])CCCCCC(=O)C(=O)[O-]
- (2R,3S)-iso(homo)3citrate (MNXM726967; chebi:177881), C9H11O7, charge -3, SMILES O=C([O-])CCCC[C@H](C(=O)[O-])[C@@H](O)C(=O)[O-]
- NAD(+) (MNXM8; chebi:57540), C21H26N7O14P2, charge -1, SMILES NC(=O)C1=CC=C[N+]([C@@H]2O[C@H](COP(=O)([O-])OP(=O)([O-])OC[C@H]3O[C@@H](N4C=NC5=C4N=CN=C5N)[C@H](O)[C@@H]3O)[C@@H](O)[C@H]2O)=C1

The same reaction in each source database:
- KEGG: (-)-threo-Iso(homo)3-citrate + NAD+ <=> 2-Oxosuberate + CO2 + NADH + H+
- MetaCyc: (-)threo-iso(homo)3citrate + NAD+ => 2-oxosuberate + CO2 + NADH
- Rhea: (2R,3S)-iso(homo)3citrate + NAD(+) = 2-oxosuberate + CO2 + NADH
- ModelSEED: NAD + (-)threo-iso(homo)3citrate = NADH + CO2 + 2-Oxosuberate

Names: (-)-threo-iso(homo)3-citrate:NAD+ oxidoreductase (decarboxylating)
EC numbers: 1.1.1; 1.1.1.-
Source identifiers: KEGG R08215, MetaCyc R218-RXN, Rhea 68408, ModelSEED rxn39887
MetaNetX MNXR150183
